# Non-canonical polycomb repressive complex 1.6, RING1-YAF2 variant
Organism: Homo sapiens
Complex Portal accession: CPX-2550
Also called: ncPRC1.6 complex; Non-canonical PRC1 complex

E3 ubiquitin-protein ligase that acts as a transcriptional repressor by mediating the monoubiquitination of Lys-119 of histone H2A, compacting chromatin, stalling RNA polymerase II and transcriptionally silencing genes critical for development.

Properties: The RING1 and PCGF component associate through extensive contacts between partially hydrophilic surfaces of their RING fingers, forming a heterodimeric RING ubiquitin ligase.

Gene Ontology: chromatin (GO:0000785); heterochromatin formation (GO:0031507); PRC1 complex (GO:0035102); negative regulation of DNA-templated transcription (GO:0045892); histone ubiquitin ligase activity (H2A-K119 specific) (GO:0140862)

Components:
1. the complex MGA-MAX transcriptional repressor complex (CPX-2551)
2. the complex E2F6-DP1 transcriptional repressor complex (CPX-2552)
3. RING1 (E3 ubiquitin-protein ligase RING1, UniProt Q06587)
4. YAF2 (YY1-associated factor 2, UniProt Q8IY57)
5. L3MBTL2 (Lethal(3)malignant brain tumor-like protein 2, UniProt Q969R5)
6. PCGF6 (Polycomb group RING finger protein 6, UniProt Q9BYE7)

All protein subunits: E2F6, L3MBTL2, MAX, MGA, PCGF6, RING1, TFDP1, YAF2
EC: 2.3.2.27
Evidence: biological system reconstruction evidence based on inference from background scientific knowledge used in manual assertion (ECO:0005547)
References: PMID 22325352, PMID 29381691, PMID 33202645